One subsystem of OptFlux repository model AraGEM, a genome-scale metabolic model of Arabidopsis thaliana: 28 reactions and 18 genes.

reaction | equation | compartment | EC | gene rule | PMID
3-oxoacyl-(acyl-carrier protein) reductase, chloroplast / 3-ketoacyl-acyl carrier protein reductase | 3-Oxostearoyl-CoA + NADPH + H+_c => 3-Hydroxyoctadecanoyl-CoA + NADP+ | cytosol | 1.1.1.100 | AT1G24360 or AT1G63380 or AT3G03980 or AT3G04000 or AT4G13180 | -
PAS2 (PASTICCINO 2) | 3-Hydroxyoctadecanoyl-CoA => (2E)-Octadecenoyl-CoA + H2O_c | cytosol | 4.2.1.- | PAS2 [AT5G10480] | -
acyl-CoA thioesterase family protein | Stearoyl-CoA + H2O_c => CoA_c + Octadecanoic acid | cytosol | 3.1.2.2 | AT1G01710 | -
acyl-CoA thioesterase family protein | Eicosanoyl-CoA + H2O_c => CoA_c + Icosanoic acid | cytosol | 3.1.2.2 | AT1G01710 | -
acyl-CoA thioesterase family protein | Oleoyl-CoA + H2O_c => CoA_c + (9Z)-Octadecenoic acid | cytosol | 3.1.2.2 | AT1G01710 | -
acyl-CoA thioesterase family protein | Linoleoyl-CoA + H2O_c => CoA_c + Linoleate | cytosol | 3.1.2.2 | AT1G01710 | -
acyl-CoA thioesterase family protein | (9Z,12Z,15Z)-Octadecatrienoyl-CoA + H2O_c => CoA_c + (9Z,12Z,15Z)-Octadecatrienoic acid | cytosol | 3.1.2.2 | AT1G01710 | -
acyl-CoA thioesterase family protein | (5Z,8Z,11Z,14Z,17Z)-Icosapentaenoyl-CoA + H2O_c => CoA_c + (5Z,8Z,11Z,14Z,17Z)-Icosapentaenoic acid | cytosol | 3.1.2.2 | AT1G01710 | -
acyl-CoA thioesterase family protein | (4Z,7Z,10Z,13Z,16Z,19Z)-Docosahexaenoyl-CoA + H2O_c => CoA_c + (4Z,7Z,10Z,13Z,16Z,19Z)-Docosahexaenoic acid | cytosol | 3.1.2.2 | AT1G01710 | -
acyl-CoA thioesterase family protein | gamma-Linolenoyl-CoA + H2O_c => CoA_c + (6Z,9Z,12Z)-Octadecatrienoic acid | cytosol | 3.1.2.2 | AT1G01710 | -
acyl-CoA thioesterase family protein | 8,11,14-Eicosatrienoyl-CoA + H2O_c => CoA_c + (8Z,11Z,14Z)-Icosatrienoic acid | cytosol | 3.1.2.2 | AT1G01710 | -
acyl-CoA thioesterase family protein | Arachidonyl-CoA + H2O_c => CoA_c + (5Z,8Z,11Z,14Z)-Icosatetraenoic acid | cytosol | 3.1.2.2 | AT1G01710 | -
acyl-CoA thioesterase family protein | Docosanoyl-CoA + H2O_c => CoA_c + Docosanoic acid | cytosol | 3.1.2.- | AT4G00520 | -
acyl-CoA thioesterase family protein | Tetracosanoyl-CoA + H2O_c => CoA_c + Tetracosanoic acid | cytosol | 3.1.2.- | AT4G00520 | -
acyl-CoA thioesterase family protein | Icosenoyl-CoA + H2O_c => CoA_c + Icosenoic acid | cytosol | 3.1.2.- | AT4G00520 | -
acyl-CoA thioesterase family protein | Docosenoyl-CoA + H2O_c => CoA_c + (13Z)-Docosenoic acid | cytosol | 3.1.2.- | AT4G00520 | -
acyl-CoA thioesterase family protein | Tetracosenoyl-CoA + H2O_c => CoA_c + (15Z)-Tetracosenoic acid | cytosol | 3.1.2.- | AT4G00520 | -
acyl-CoA thioesterase family protein | (7Z,10Z,13Z,16Z,19Z)-Docosapentaenoyl-CoA + H2O_c => CoA_c + (7Z,10Z,13Z,16Z,19Z)-Docosa-7,10,13,16,19-pentaenoic acid | cytosol | 3.1.2.- | AT4G00520 | -
acyl-CoA thioesterase family protein | (11Z,14Z)-Icosadienoyl-CoA + H2O_c => CoA_c + Icosadienoic acid | cytosol | 3.1.2.- | AT4G00520 | -
acyl-CoA thioesterase family protein | (7Z,10Z,13Z,16Z)-Docosatetraenoyl-CoA + H2O_c => CoA_c + 7,10,13,16-Docosatetraenoic acid | cytosol | 3.1.2.- | AT4G00520 | -
acyl-CoA thioesterase family protein | (11Z,14Z,17Z)-Icosatrienoyl-CoA + H2O_c => CoA_c + Icosatrienoic acid | cytosol | 3.1.2.- | AT4G00520 | -
acyl-CoA thioesterase family protein | (13Z,16Z)-Docosadi-13,16-enoyl-CoA + H2O_c => CoA_c + 13,16-Docosadienoic acid | cytosol | 3.1.2.- | AT4G00520 | -
ATTSC13/CER10/ECR/TSC13 (ENOYL-COA REDUCTASE); 3-oxo-5-alpha-steroid 4-dehydrogenase/ fatty acid elongase/ trans-2-enoyl-CoA reductase (NADPH) | (2E)-Octadecenoyl-CoA + NADPH + H+_c => Stearoyl-CoA + NADP+ | cytosol | 1.3.1.- | CER10 [AT3G55360] | -
3-oxoacyl-(acyl-carrier protein) reductase, chloroplast / 3-ketoacyl-acyl carrier protein reductase | 3-Oxostearoyl-[acp] + NADPH + H+_c => 3-Hydroxyoctadecanoyl-[acp] + NADP+ | cytosol | 1.1.1.100 | AT1G24360 or AT1G63380 or AT3G03980 or AT3G04000 or AT4G13180 | -
beta-hydroxyacyl-ACP dehydratase, putative | 3-Hydroxyoctadecanoyl-[acp] => (2E)-Octadecenoyl-[acp] + H2O_c | cytosol | 4.2.1.- | AT2G22230 or AT5G10160 or PAS2 [AT5G10480] | -
MOD1 (MOSAIC DEATH 1); enoyl-[acyl-carrier-protein] reductase (NADH)/ oxidoreductase | (2E)-Octadecenoyl-[acp] + NADH + H+_c <=> Octadecanoyl-[acyl-carrier protein] + NAD+ | cytosol | 1.3.1.- | MOD1 [AT2G05990] or CER10 [AT3G55360] | -
ACX3 (ACYL-COA OXIDASE 3); acyl-CoA oxidase | (6Z,9Z,12Z,15Z,18Z,21Z)-Tetracosahexaenoyl-CoA + FAD => (2E,6Z,9Z,12Z,15Z,18Z,21Z)-Tetracosahepta-2,6,9,12,15,18,21-enoyl-CoA + FADH2 | cytosol | 1.3.3.6 | ACX3 [AT1G06290] or ACX6 [AT1G06310] or ACX5 [AT2G35690] or ACX4 [AT3G51840] or ACX1 [AT4G16760] or ACX2 [AT5G65110] | -
ACX3 (ACYL-COA OXIDASE 3); acyl-CoA oxidase | (6Z,9Z,12Z,15Z,18Z)-Tetracosapentaenoyl-CoA + FAD => (2E,6Z,9Z,12Z,15Z,18Z)-Tetracosahexa-2,6,9,12,15,18-enoyl-CoA + FADH2 | cytosol | 1.3.3.6 | ACX3 [AT1G06290] or ACX6 [AT1G06310] or ACX5 [AT2G35690] or ACX4 [AT3G51840] or ACX1 [AT4G16760] or ACX2 [AT5G65110] | -

Subsystem: Polyunsaturated fatty acid biosynthesis